Equation: a 3-demethylubiquinol + S-adenosyl-L-methionine = a ubiquinol + S-adenosyl-L-homocysteine + H(+)
Left side:
- a 3-demethylubiquinol: POLYMER:10914; formula C8H10O4(C5H8)n, charge (0)(0)n; polymer of CHEBI:84422
- S-adenosyl-L-methionine [S-adenosyl-L-methionine zwitterion]: CHEBI:59789; formula C15H23N6O5S, charge 1; SMILES C[S+](CC[C@H]([NH3+])C(=O)[O-])C[C@H]1O[C@@H](n2cnc3c(N)ncnc32)[C@H](O)[C@@H]1O
Right side:
- a ubiquinol: POLYMER:9566; formula C9H12O4(C5H8)n, charge (0)(0)n; polymer of CHEBI:17976
- S-adenosyl-L-homocysteine [S-adenosyl-L-homocysteine zwitterion]: CHEBI:57856; formula C14H20N6O5S, charge 0; SMILES Nc1ncnc2c1ncn2[C@@H]1O[C@H](CSCC[C@H]([NH3+])C(=O)[O-])[C@@H](O)[C@H]1O
- H(+) [hydron]: CHEBI:15378; formula H, charge 1; SMILES [H+]
Status: approved, chemically balanced.
General form of 5 reaction(s):
- 3-demethylubiquinol-9 + S-adenosyl-L-methionine = ubiquinol-9 + S-adenosyl-L-homocysteine + H(+) (RHEA:17049)
- 3-demethylubiquinol-8 + S-adenosyl-L-methionine = ubiquinol-8 + S-adenosyl-L-homocysteine + H(+) (RHEA:28679)
- 3-demethylubiquinol-6 + S-adenosyl-L-methionine = ubiquinol-6 + S-adenosyl-L-homocysteine + H(+) (RHEA:44400)
- 3-demethylubiquinol-7 + S-adenosyl-L-methionine = ubiquinol-7 + S-adenosyl-L-homocysteine + H(+) (RHEA:44404)
- 3-demethylubiquinol-10 + S-adenosyl-L-methionine = ubiquinol-10 + S-adenosyl-L-homocysteine + H(+) (RHEA:44412)

Enzymes curated in Swiss-Prot (247 proteins, 247 organisms):
- Escherichia coli (strain K12): ubiG (P17993; experimental; PMID:10419476)
- Acinetobacter baumannii (strain AB0057): ubiG (B7IBN2; by sequence model)
- Acinetobacter baumannii (strain AB307-0294): ubiG (B7H2Y9; by sequence model)
- Acinetobacter baumannii (strain ACICU): ubiG (B2I023; by sequence model)
- Acinetobacter baumannii (strain AYE): ubiG (B0V5X4; by sequence model)
- Acinetobacter baumannii (strain SDF): ubiG (B0VMN8; by sequence model)
- Acinetobacter baylyi (strain ATCC 33305 / BD413 / ADP1): ubiG (Q6FFY1; by sequence model)
- Actinobacillus pleuropneumoniae serotype 5b (strain L20): ubiG (A3MZ07; by sequence model)
- Actinobacillus pleuropneumoniae serotype 7 (strain AP76): ubiG (B3H0C8; by sequence model)
- Aeromonas salmonicida (strain A449): ubiG (A4SM99; by sequence model)
- Agrobacterium fabrum (strain C58 / ATCC 33970) (Agrobacterium tumefaciens (strain C58)): ubiG (Q8UA66; by sequence model)
- Albidiferax ferrireducens (strain ATCC BAA-621 / DSM 15236 / T118) (Rhodoferax ferrireducens): ubiG (Q21UL3; by sequence model)
- Aliivibrio fischeri (strain ATCC 700601 / ES114) (Vibrio fischeri): ubiG (Q5E5J8; by sequence model)
- Aliivibrio fischeri (strain MJ11) (Vibrio fischeri): ubiG (B5FDT8; by sequence model)
- Alkalilimnicola ehrlichii (strain ATCC BAA-1101 / DSM 17681 / MLHE-1): ubiG (Q0AA73; by sequence model)
- Arabidopsis thaliana (Mouse-ear cress): COQ3 (O49354; by sequence model)
- Aromatoleum aromaticum (strain DSM 19018 / LMG 30748 / EbN1) (Azoarcus sp. (strain EbN1)): ubiG (Q5P7U3; by sequence model)
- Azoarcus olearius: ubiG (A1K8Q1; by sequence model)
- Azorhizobium caulinodans (strain ATCC 43989 / DSM 5975 / JCM 20966 / LMG 6465 / NBRC 14845 / NCIMB 13405 / ORS 571): ubiG (A8HVC4; by sequence model)
- Azotobacter vinelandii (strain DJ / ATCC BAA-1303): ubiG (C1DRQ3; by sequence model)
- Bartonella bacilliformis (strain ATCC 35685 / KC583 / Herrer 020/F12,63): ubiG (A1URT5; by sequence model)
- Bartonella henselae (strain ATCC 49882 / DSM 28221 / CCUG 30454 / Houston 1) (Rochalimaea henselae): ubiG (Q6G5K3; by sequence model)
- Bartonella quintana (strain Toulouse) (Rochalimaea quintana): ubiG (Q6G0I1; by sequence model)
- Bartonella tribocorum (strain DSM 28219 / CCUG 45778 / CIP 105476 / IBS 506): ubiG (A9IQF4; by sequence model)
- Bordetella avium (strain 197N): ubiG (Q2L2T5; by sequence model)
- Bordetella bronchiseptica (strain ATCC BAA-588 / NCTC 13252 / RB50) (Alcaligenes bronchisepticus): ubiG (Q7WGT9; by sequence model)
- Bordetella parapertussis (strain 12822 / ATCC BAA-587 / NCTC 13253): ubiG (Q7W5Z6; by sequence model)
- Bordetella pertussis (strain Tohama I / ATCC BAA-589 / NCTC 13251): ubiG (Q7VZG7; by sequence model)
- Bradyrhizobium diazoefficiens (strain JCM 10833 / BCRC 13528 / IAM 13628 / NBRC 14792 / USDA 110): ubiG (Q89XU2; by sequence model)
- Bradyrhizobium sp. (strain ORS 278): ubiG (A4YKT6; by sequence model)
- Brucella abortus (strain 2308): ubiG (Q2YLN5; by sequence model)
- Brucella abortus (strain S19): ubiG (B2S828; by sequence model)
- Brucella anthropi (strain ATCC 49188 / DSM 6882 / CCUG 24695 / JCM 21032 / LMG 3331 / NBRC 15819 / NCTC 12168 / Alc 37) (Ochrobactrum anthropi): ubiG (A6WXQ0; by sequence model)
- Brucella canis (strain ATCC 23365 / NCTC 10854 / RM-666): ubiG (A9M8K8; by sequence model)
- Brucella melitensis biotype 1 (strain ATCC 23456 / CCUG 17765 / NCTC 10094 / 16M): ubiG (Q8YJ98; by sequence model)
- Brucella melitensis biotype 2 (strain ATCC 23457): ubiG (C0RFB8; by sequence model)
- Brucella ovis (strain ATCC 25840 / 63/290 / NCTC 10512): ubiG (A5VSK3; by sequence model)
- Brucella suis (strain ATCC 23445 / NCTC 10510): ubiG (B0CIC6; by sequence model)
- Brucella suis biovar 1 (strain 1330): ubiG (Q8FYK0; by sequence model)
- Burkholderia ambifaria (strain ATCC BAA-244 / DSM 16087 / CCUG 44356 / LMG 19182 / AMMD) (Burkholderia cepacia (strain AMMD)): ubiG (Q0BHA0; by sequence model)
- Burkholderia ambifaria (strain MC40-6): ubiG (B1YV26; by sequence model)
- Burkholderia cenocepacia (strain ATCC BAA-245 / DSM 16553 / LMG 16656 / NCTC 13227 / J2315 / CF5610) (Burkholderia cepacia (strain J2315)): ubiG (B4EB49; by sequence model)
- Burkholderia cenocepacia (strain HI2424): ubiG (A0K5L4; by sequence model)
- Burkholderia lata (strain ATCC 17760 / DSM 23089 / LMG 22485 / NCIMB 9086 / R18194 / 383): ubiG (Q39IG8; by sequence model)
- Burkholderia mallei (strain ATCC 23344): ubiG (Q62M18; by sequence model)
- Burkholderia multivorans (strain ATCC 17616 / 249): ubiG (A9ADW3; by sequence model)
- Burkholderia orbicola (strain AU 1054): ubiG (Q1BY35; by sequence model)
- Burkholderia orbicola (strain MC0-3): ubiG (B1JXR2; by sequence model)
- Burkholderia pseudomallei (strain 1710b): ubiG (Q3JPX1; by sequence model)
- Burkholderia pseudomallei (strain K96243): ubiG (Q63RZ8; by sequence model)
- Burkholderia thailandensis (strain ATCC 700388 / DSM 13276 / CCUG 48851 / CIP 106301 / E264): ubiG (Q2SY32; by sequence model)
- Burkholderia vietnamiensis (strain G4 / LMG 22486) (Burkholderia cepacia (strain R1808)): ubiG (A4JCG7; by sequence model)
- Candida albicans (Yeast): COQ3 (O93995; by sequence model)
- Caulobacter sp. (strain K31): ubiG (B0SW81; by sequence model)
- Caulobacter vibrioides (strain ATCC 19089 / CIP 103742 / CB 15) (Caulobacter crescentus): ubiG (Q9A9X1; by sequence model)
- Caulobacter vibrioides (strain NA1000 / CB15N) (Caulobacter crescentus): ubiG (B8H209; by sequence model)
- Cereibacter sphaeroides (strain ATCC 17023 / DSM 158 / JCM 6121 / CCUG 31486 / LMG 2827 / NBRC 12203 / NCIMB 8253 / ATH 2.4.1.) (Rhodobacter sphaeroides): ubiG (Q3IYM5; by sequence model)
- Cereibacter sphaeroides (strain ATCC 17025 / ATH 2.4.3) (Rhodobacter sphaeroides): ubiG (A4WW91; by sequence model)
- Cereibacter sphaeroides (strain ATCC 17029 / ATH 2.4.9) (Rhodobacter sphaeroides): ubiG (A3PNM3; by sequence model)
- Cereibacter sphaeroides (strain KD131 / KCTC 12085) (Rhodobacter sphaeroides): ubiG (B9KPP7; by sequence model)
- Chelativorans sp. (strain BNC1): ubiG (Q11E01; by sequence model)
- Chromobacterium violaceum (strain ATCC 12472 / DSM 30191 / JCM 1249 / CCUG 213 / NBRC 12614 / NCIMB 9131 / NCTC 9757 / MK): ubiG (Q7NZ91; by sequence model)
- Citrobacter koseri (strain ATCC BAA-895 / CDC 4225-83 / SGSC4696): ubiG (A8ADY5; by sequence model)
- Colwellia psychrerythraea (strain 34H / ATCC BAA-681) (Vibrio psychroerythus): ubiG (Q482G8; by sequence model)
- Coxiella burnetii (strain CbuG_Q212) (Coxiella burnetii (strain Q212)): ubiG (B6J1W2; by sequence model)
- Coxiella burnetii (strain CbuK_Q154) (Coxiella burnetii (strain Q154)): ubiG (B6J5Y2; by sequence model)
- Coxiella burnetii (strain Dugway 5J108-111): ubiG (A9KGL7; by sequence model)
- Coxiella burnetii (strain RSA 331 / Henzerling II): ubiG (A9NBI0; by sequence model)
- Coxiella burnetii (strain RSA 493 / Nine Mile phase I): ubiG (Q820B5; by sequence model)
- Cronobacter sakazakii (strain ATCC BAA-894) (Enterobacter sakazakii): ubiG (A7MPA9; by sequence model)
- Cupriavidus pinatubonensis (strain JMP 134 / LMG 1197) (Cupriavidus necator (strain JMP 134)): ubiG (Q46Y42; by sequence model)
- Dechloromonas aromatica (strain RCB): ubiG (Q47GP8; by sequence model)
- Dictyostelium discoideum (Social amoeba): coq3 (Q54XD0; by sequence model)
- Dinoroseobacter shibae (strain DSM 16493 / NCIMB 14021 / DFL 12): ubiG (A8LQ43; by sequence model)
- Enterobacter sp. (strain 638): ubiG (A4WCN5; by sequence model)
- Erwinia tasmaniensis (strain DSM 17950 / CFBP 7177 / CIP 109463 / NCPPB 4357 / Et1/99): ubiG (B2VIL6; by sequence model)
- Escherichia coli (strain 55989 / EAEC): ubiG (B7LAP9; by sequence model)
- Escherichia coli (strain ATCC 8739 / DSM 1576 / NBRC 3972 / NCIMB 8545 / WDCM 00012 / Crooks): ubiG (B1IXV6; by sequence model)
- Escherichia coli (strain K12 / DH10B): ubiG (B1X8C6; by sequence model)
- Escherichia coli (strain K12 / MC4100 / BW2952): ubiG (C4ZU73; by sequence model)
- Escherichia coli (strain SE11): ubiG (B6I7I7; by sequence model)
- Escherichia coli (strain SMS-3-5 / SECEC): ubiG (B1LLI3; by sequence model)
- Escherichia coli (strain UTI89 / UPEC): ubiG (Q1R9I4; by sequence model)
- Escherichia coli O127:H6 (strain E2348/69 / EPEC): ubiG (B7UFP4; by sequence model)
- Escherichia coli O139:H28 (strain E24377A / ETEC): ubiG (A7ZP50; by sequence model)
- Escherichia coli O157:H7: ubiG (Q8XE29; by sequence model)
- Escherichia coli O157:H7 (strain EC4115 / EHEC): ubiG (B5YX17; by sequence model)
- Escherichia coli O17:K52:H18 (strain UMN026 / ExPEC): ubiG (B7N5J4; by sequence model)
- Escherichia coli O45:K1 (strain S88 / ExPEC): ubiG (B7MFZ8; by sequence model)
- Escherichia coli O6:H1 (strain CFT073 / ATCC 700928 / UPEC): ubiG (Q8FFP0; by sequence model)
- Escherichia coli O6:K15:H31 (strain 536 / UPEC): ubiG (Q0TFL0; by sequence model)
- Escherichia coli O7:K1 (strain IAI39 / ExPEC): ubiG (B7NN47; by sequence model)
- Escherichia coli O8 (strain IAI1): ubiG (B7M5R7; by sequence model)
- Escherichia coli O81 (strain ED1a): ubiG (B7MXR3; by sequence model)
- Escherichia coli O9:H4 (strain HS): ubiG (A8A296; by sequence model)
- Escherichia fergusonii (strain ATCC 35469 / DSM 13698 / CCUG 18766 / IAM 14443 / JCM 21226 / LMG 7866 / NBRC 102419 / NCTC 12128 / CDC 0568-73): ubiG (B7LM95; by sequence model)
- Glaesserella parasuis serovar 5 (strain SH0165) (Haemophilus parasuis): ubiG (B8F4B1; by sequence model)
- Haemophilus ducreyi (strain 35000HP / ATCC 700724): ubiG (Q7VKW2; by sequence model)
- Hahella chejuensis (strain KCTC 2396): ubiG (Q2SE61; by sequence model)
- Histophilus somni (strain 129Pt) (Haemophilus somnus): ubiG (Q0I3Y4; by sequence model)
- Histophilus somni (strain 2336) (Haemophilus somnus): ubiG (B0UUV6; by sequence model)
- Hydrogenovibrio crunogenus (strain DSM 25203 / XCL-2) (Thiomicrospira crunogena): ubiG (Q31GD8; by sequence model)
- Idiomarina loihiensis (strain ATCC BAA-735 / DSM 15497 / L2-TR): ubiG (Q5QZ53; by sequence model)
- Jannaschia sp. (strain CCS1): ubiG (Q28VP7; by sequence model)
- Klebsiella pneumoniae subsp. pneumoniae (strain ATCC 700721 / MGH 78578): ubiG (A6TBT7; by sequence model)
- Klebsiella variicola (strain 342) (Klebsiella pneumoniae): ubiG (B5XNZ3; by sequence model)
- Leptothrix cholodnii (strain ATCC 51168 / LMG 8142 / SP-6) (Leptothrix discophora (strain SP-6)): ubiG (B1Y2L3; by sequence model)
- Maricaulis maris (strain MCS10) (Caulobacter maris): ubiG (Q0AME1; by sequence model)
- Marinobacter nauticus (strain ATCC 700491 / DSM 11845 / VT8) (Marinobacter aquaeolei): ubiG (A1U3K1; by sequence model)
- Mesorhizobium japonicum (strain LMG 29417 / CECT 9101 / MAFF 303099) (Mesorhizobium loti (strain MAFF 303099)): ubiG (Q98G87; by sequence model)
- Methylobacterium nodulans (strain LMG 21967 / CNCM I-2342 / ORS 2060): ubiG (B8IUB0; by sequence model)
- Methylobacterium sp. (strain 4-46): ubiG (B0UAV0; by sequence model)
- Methylocella silvestris (strain DSM 15510 / CIP 108128 / LMG 27833 / NCIMB 13906 / BL2): ubiG (B8EI29; by sequence model)
- Methylococcus capsulatus (strain ATCC 33009 / NCIMB 11132 / Bath): ubiG (Q609G2; by sequence model)
- Neisseria meningitidis serogroup A / serotype 4A (strain DSM 15465 / Z2491): ubiG (Q9JWE6; by sequence model)
- Neisseria meningitidis serogroup B (strain ATCC BAA-335 / MC58): ubiG (Q9JXI7; by sequence model)
- Neisseria meningitidis serogroup C (strain 053442): ubiG (A9M0C4; by sequence model)
- Nitrobacter winogradskyi (strain ATCC 25391 / DSM 10237 / CIP 104748 / NCIMB 11846 / Nb-255): ubiG (Q3SVP3; by sequence model)
- Nitrosococcus oceani (strain ATCC 19707 / BCRC 17464 / JCM 30415 / NCIMB 11848 / C-107): ubiG (Q3J8U2; by sequence model)
- Nitrosomonas europaea (strain ATCC 19718 / CIP 103999 / KCTC 2705 / NBRC 14298): ubiG (Q81ZZ2; by sequence model)
- Nitrosospira multiformis (strain ATCC 25196 / NCIMB 11849 / C 71): ubiG (Q2Y6Z3; by sequence model)
- Paraburkholderia phymatum (strain DSM 17167 / CIP 108236 / LMG 21445 / STM815) (Burkholderia phymatum): ubiG (B2JEZ6; by sequence model)
- Paraburkholderia phytofirmans (strain DSM 17436 / LMG 22146 / PsJN) (Burkholderia phytofirmans): ubiG (B2T641; by sequence model)
- Paraburkholderia xenovorans (strain LB400): ubiG (Q13VB4; by sequence model)
- Paracidovorax citrulli (strain AAC00-1) (Acidovorax citrulli): ubiG (A1TSA0; by sequence model)
- Paramagnetospirillum magneticum (strain ATCC 700264 / AMB-1) (Magnetospirillum magneticum): ubiG (Q2W6W0; by sequence model)
- Parvibaculum lavamentivorans (strain DS-1 / DSM 13023 / NCIMB 13966): ubiG (A7HTX8; by sequence model)
- Pasteurella multocida (strain Pm70): ubiG (Q9CMI6; by sequence model)
- Pectobacterium atrosepticum (strain SCRI 1043 / ATCC BAA-672) (Erwinia carotovora subsp. atroseptica): ubiG (Q6D7X5; by sequence model)
- Pectobacterium carotovorum subsp. carotovorum (strain PC1): ubiG (C6DBN5; by sequence model)
- Pelagibacter ubique (strain HTCC1062): ubiG (Q4FNA2; by sequence model)
- Photobacterium profundum (strain SS9): ubiG (Q6LPD7; by sequence model)
- Photorhabdus laumondii subsp. laumondii (strain DSM 15139 / CIP 105565 / TT01) (Photorhabdus luminescens subsp. laumondii): ubiG (Q7N2M5; by sequence model)
- Proteus mirabilis (strain HI4320): ubiG (B4EZ30; by sequence model)
- Pseudoalteromonas translucida (strain TAC 125): ubiG (Q3ILA5; by sequence model)
- Pseudomonas aeruginosa (strain ATCC 15692 / DSM 22644 / CIP 104116 / JCM 14847 / LMG 12228 / 1C / PRS 101 / PAO1): ubiG (Q9HZ63; by sequence model)
- Pseudomonas aeruginosa (strain LESB58): ubiG (B7V9J5; by sequence model)
- Pseudomonas aeruginosa (strain UCBPP-PA14): ubiG (Q02PX7; by sequence model)
- Pseudomonas entomophila (strain DSM 28517 / CCUG 61470 / CECT 7985 / L48): ubiG (Q1IDA6; by sequence model)
- Pseudomonas fluorescens (strain ATCC BAA-477 / NRRL B-23932 / Pf-5): ubiG (Q4K8M4; by sequence model)
- Pseudomonas fluorescens (strain Pf0-1): ubiG (Q3K8T6; by sequence model)
- Pseudomonas fluorescens (strain SBW25): ubiG (C3K6J1; by sequence model)
- Pseudomonas paraeruginosa (strain DSM 24068 / PA7) (Pseudomonas aeruginosa (strain PA7)): ubiG (A6V2Q4; by sequence model)
- Pseudomonas putida (strain ATCC 47054 / DSM 6125 / CFBP 8728 / NCIMB 11950 / KT2440): ubiG (Q88M10; by sequence model)
- Pseudomonas putida (strain ATCC 700007 / DSM 6899 / JCM 31910 / BCRC 17059 / LMG 24140 / F1): ubiG (A5W7G3; by sequence model)
- Pseudomonas putida (strain GB-1): ubiG (B0KTX4; by sequence model)
- Pseudomonas putida (strain W619): ubiG (B1J5G4; by sequence model)
- Pseudomonas savastanoi pv. phaseolicola (strain 1448A / Race 6) (Pseudomonas syringae pv. phaseolicola (strain 1448A / Race 6)): ubiG (Q48FM4; by sequence model)
- Pseudomonas syringae pv. syringae (strain B728a): ubiG (Q4ZQ90; by sequence model)
- Pseudomonas syringae pv. tomato (strain ATCC BAA-871 / DC3000): ubiG (Q885T9; by sequence model)
- Psychrobacter arcticus (strain DSM 17307 / VKM B-2377 / 273-4): ubiG (Q4FVG3; by sequence model)
- Psychrobacter cryohalolentis (strain ATCC BAA-1226 / DSM 17306 / VKM B-2378 / K5): ubiG (Q1QEI9; by sequence model)
- Ralstonia nicotianae (strain ATCC BAA-1114 / GMI1000) (Ralstonia solanacearum): ubiG (Q8Y0Z5; by sequence model)
- Rhizobium etli (strain ATCC 51251 / DSM 11541 / JCM 21823 / NBRC 15573 / CFN 42): ubiG (Q2K3S8; by sequence model)
- Rhizobium etli (strain CIAT 652): ubiG (B3PP83; by sequence model)
- Rhizobium johnstonii (strain DSM 114642 / LMG 32736 / 3841) (Rhizobium leguminosarum bv. viciae): ubiG (Q1MBA9; by sequence model)
- Rhizobium leguminosarum bv. trifolii (strain WSM2304): ubiG (B5ZRR7; by sequence model)
- Rhizobium meliloti (strain 1021) (Ensifer meliloti) (Sinorhizobium meliloti): ubiG (Q92MK1; by sequence model)
- Rhizobium rhizogenes (strain K84 / ATCC BAA-868) (Agrobacterium radiobacter): ubiG (B9JB78; by sequence model)
- Rhodopseudomonas palustris (strain ATCC BAA-98 / CGA009): ubiG (Q6NC69; by sequence model)
- Rhodopseudomonas palustris (strain BisA53): ubiG (Q07VB6; by sequence model)
- Rhodopseudomonas palustris (strain BisB18): ubiG (Q21BZ6; by sequence model)
- Rhodopseudomonas palustris (strain BisB5): ubiG (Q13EZ9; by sequence model)
- Rhodopseudomonas palustris (strain HaA2): ubiG (Q2J419; by sequence model)
- Rhodopseudomonas palustris (strain TIE-1): ubiG (B3QCF3; by sequence model)
- Rhodospirillum rubrum (strain ATCC 11170 / ATH 1.1.1 / DSM 467 / LMG 4362 / NCIMB 8255 / S1): ubiG (Q2RWE9; by sequence model)
- Rickettsia akari (strain Hartford): ubiG (A8GPB1; by sequence model)
- Rickettsia bellii (strain OSU 85-389): ubiG (A8GX11; by sequence model)
- Rickettsia bellii (strain RML369-C): ubiG (Q1RJC7; by sequence model)
- Rickettsia canadensis (strain McKiel): ubiG (A8EY40; by sequence model)
- Rickettsia conorii (strain ATCC VR-613 / Malish 7): ubiG (Q92H07; by sequence model)
- Rickettsia felis (strain ATCC VR-1525 / URRWXCal2) (Rickettsia azadi): ubiG (Q4UME7; by sequence model)
- Rickettsia prowazekii (strain Madrid E): ubiG (Q9ZCT9; by sequence model)
- Rickettsia typhi (strain ATCC VR-144 / Wilmington): ubiG (Q68WB5; by sequence model)
- Roseobacter denitrificans (strain ATCC 33942 / OCh 114) (Erythrobacter sp. (strain OCh 114)) (Roseobacter denitrificans): ubiG (Q16D32; by sequence model)
- Ruegeria pomeroyi (strain ATCC 700808 / DSM 15171 / DSS-3) (Silicibacter pomeroyi): ubiG (Q5LWM6; by sequence model)
- Ruegeria sp. (strain TM1040) (Silicibacter sp.): ubiG (Q1GCH8; by sequence model)
- Saccharophagus degradans (strain 2-40 / ATCC 43961 / DSM 17024): ubiG (Q21IR9; by sequence model)
- Salmonella agona (strain SL483): ubiG (B5EYW1; by sequence model)
- Salmonella arizonae (strain ATCC BAA-731 / CDC346-86 / RSK2980): ubiG (A9MJY3; by sequence model)
- Salmonella choleraesuis (strain SC-B67): ubiG (Q57M77; by sequence model)
- Salmonella dublin (strain CT_02021853): ubiG (B5FNR7; by sequence model)
- Salmonella enteritidis PT4 (strain P125109): ubiG (B5R249; by sequence model)
- Salmonella gallinarum (strain 287/91 / NCTC 13346): ubiG (B5RCA1; by sequence model)
- Salmonella heidelberg (strain SL476): ubiG (B4TBE3; by sequence model)
- Salmonella newport (strain SL254): ubiG (B4SYU8; by sequence model)
- Salmonella paratyphi A (strain AKU_12601): ubiG (B5BCS0; by sequence model)
- Salmonella paratyphi A (strain ATCC 9150 / SARB42): ubiG (Q5PCY1; by sequence model)
- Salmonella paratyphi C (strain RKS4594): ubiG (C0Q093; by sequence model)
- Salmonella schwarzengrund (strain CVM19633): ubiG (B4TPG0; by sequence model)
- Salmonella typhi: ubiG (Q8Z560; by sequence model)
- Salmonella typhimurium (strain LT2 / SGSC1412 / ATCC 700720): ubiG (P37431; by sequence model)
- Serratia proteamaculans (strain 568): ubiG (A8GGX8; by sequence model)
- Shewanella amazonensis (strain ATCC BAA-1098 / SB2B): ubiG (A1S6C9; by sequence model)
- Shewanella baltica (strain OS155 / ATCC BAA-1091): ubiG (A3D499; by sequence model)
- Shewanella baltica (strain OS185): ubiG (A6WNN7; by sequence model)
- Shewanella baltica (strain OS195): ubiG (A9L2Y4; by sequence model)
- Shewanella baltica (strain OS223): ubiG (B8EA88; by sequence model)
- Shewanella halifaxensis (strain HAW-EB4): ubiG (B0TT38; by sequence model)
- Shewanella oneidensis (strain ATCC 700550 / JCM 31522 / CIP 106686 / LMG 19005 / NCIMB 14063 / MR-1): ubiG (Q8EEG9; by sequence model)
- Shewanella pealeana (strain ATCC 700345 / ANG-SQ1): ubiG (A8H499; by sequence model)
- Shewanella putrefaciens (strain CN-32 / ATCC BAA-453): ubiG (A4Y759; by sequence model)
- Shewanella sp. (strain ANA-3): ubiG (A0KWN3; by sequence model)
- Shewanella sp. (strain MR-4): ubiG (Q0HIX5; by sequence model)
- Shewanella sp. (strain MR-7): ubiG (Q0HV07; by sequence model)
- Shewanella sp. (strain W3-18-1): ubiG (A1RJD1; by sequence model)
- Shigella boydii serotype 18 (strain CDC 3083-94 / BS512): ubiG (B2TW20; by sequence model)
- Shigella boydii serotype 4 (strain Sb227): ubiG (Q31Z65; by sequence model)
- Shigella dysenteriae serotype 1 (strain Sd197): ubiG (Q32DV8; by sequence model)
- Shigella flexneri: ubiG (Q820C5; by sequence model)
- Shigella flexneri serotype 5b (strain 8401): ubiG (Q0T2P9; by sequence model)
- Shigella sonnei (strain Ss046): ubiG (Q3YZX6; by sequence model)
- Sinorhizobium fredii (strain NBRC 101917 / NGR234): ubiG (C3MHQ9; by sequence model)
- Sinorhizobium medicae (strain WSM419) (Ensifer medicae): ubiG (A6UCF6; by sequence model)
- Sodalis glossinidius (strain morsitans): ubiG (Q2NSL7; by sequence model)
- Stutzerimonas stutzeri (strain A1501) (Pseudomonas stutzeri): ubiG (A4VLX7; by sequence model)
- Thiobacillus denitrificans (strain ATCC 25259 / T1): ubiG (Q3SK91; by sequence model)
- Vibrio atlanticus (strain LGP32) (Vibrio splendidus (strain Mel32)): ubiG (B7VGS0; by sequence model)
- Vibrio campbellii (strain ATCC BAA-1116): ubiG (A7MU79; by sequence model)
- Vibrio cholerae serotype O1 (strain ATCC 39315 / El Tor Inaba N16961): ubiG (Q9KSJ9; by sequence model)
- Vibrio cholerae serotype O1 (strain ATCC 39541 / Classical Ogawa 395 / O395): ubiG (A5F1U0; by sequence model)
- Vibrio cholerae serotype O1 (strain M66-2): ubiG (C3LLV3; by sequence model)
- Vibrio parahaemolyticus serotype O3:K6 (strain RIMD 2210633): ubiG (Q87ND5; by sequence model)
- Vibrio vulnificus (strain CMCP6): ubiG (Q8D8E0; by sequence model)
- Vibrio vulnificus (strain YJ016): ubiG (Q7MM27; by sequence model)
- Xanthomonas campestris pv. campestris (strain 8004): ubiG (Q4UVL4; by sequence model)
- Xanthomonas campestris pv. campestris (strain ATCC 33913 / DSM 3586 / NCPPB 528 / LMG 568 / P 25): ubiG (Q8P8H2; by sequence model)
- Xanthomonas campestris pv. campestris (strain B100): ubiG (B0RS27; by sequence model)
- Xanthomonas citri pv. citri (strain 306): ubiG (Q8PK00; by sequence model)
- Xanthomonas euvesicatoria pv. vesicatoria (strain 85-10) (Xanthomonas campestris pv. vesicatoria): ubiG (Q3BSF8; by sequence model)
- Xanthomonas oryzae pv. oryzae (strain KACC10331 / KXO85): ubiG (Q5GZB5; by sequence model)
- Xanthomonas oryzae pv. oryzae (strain MAFF 311018): ubiG (Q2P2C4; by sequence model)
- Xanthomonas oryzae pv. oryzae (strain PXO99A): ubiG (B2SHS9; by sequence model)
- Xylella fastidiosa (strain 9a5c): ubiG (Q9PAM5; by sequence model)
- Xylella fastidiosa (strain M12): ubiG (B0U3W1; by sequence model)
- Xylella fastidiosa (strain M23): ubiG (B2I705; by sequence model)
- Xylella fastidiosa (strain Temecula1 / ATCC 700964): ubiG (Q87BG5; by sequence model)
- Yersinia enterocolitica serotype O:8 / biotype 1B (strain NCTC 13174 / 8081): ubiG (A1JLA0; by sequence model)
- Yersinia pestis: ubiG (Q8ZGR6; by sequence model)
- Yersinia pestis (strain Pestoides F): ubiG (A4TNI8; by sequence model)
- Yersinia pestis bv. Antiqua (strain Angola): ubiG (A9R284; by sequence model)
- Yersinia pestis bv. Antiqua (strain Antiqua): ubiG (Q1C9H5; by sequence model)
- Yersinia pestis bv. Antiqua (strain Nepal516): ubiG (Q1CFZ1; by sequence model)
- Yersinia pseudotuberculosis serotype I (strain IP32953): ubiG (Q66CZ4; by sequence model)
- Yersinia pseudotuberculosis serotype IB (strain PB1/+): ubiG (B2K9A4; by sequence model)
- Yersinia pseudotuberculosis serotype O:1b (strain IP 31758): ubiG (A7FKF4; by sequence model)
- Yersinia pseudotuberculosis serotype O:3 (strain YPIII): ubiG (B1JS96; by sequence model)

Literature: PMID:38425362, PMID:17482885, PMID:10419476

Enzyme classification: EC 2.1.1.64, 3-demethylubiquinol 3-O-methyltransferase
Gene Ontology function: GO:0061542 3-demethylubiquinol 3-O-methyltransferase activity
Cross-references: MetaCyc RXN-11758; KEGG R08781
Rhea entry RHEA:44380.
